TRRAP (transformation/transcription domain associated protein)
Homo sapiens, OmniPath curated transcription factor targets

Targets, with the resources that list them (2):
- CCND2 (cyclin D2): CollecTRI, TRRUST; PMID 11511535
- MITF (melanocyte inducing transcription factor): CollecTRI, TRRUST; PMID 15581068
